# Deubiquitinating enzyme 1 (DUB1, UniProt Q9H9C5)

Organism: not recorded

## Reactions catalysed
[26S proteasome:Ubiquitin Complex:Protein Substrates] => Peptide
[26S proteasome:Ubiquitin Complex:Protein Substrates] => Ubiquitin Complex